Rmet_5631 regulon
Ralstonia eutropha JMP134, RegPrecise 3

Biological process: Glycolate utilization; Lactate utilization
Regulator family: GntR/Others
Regulator locus tag: Reut_B5139
Regulog: Rmet_5631 - Ralstonia
Regulator type: Transcription factor
Size: 2 genes in 2 operons
Method: comparative genomics reconstruction; positions are relative to the first gene's start codon

Regulated operons:
Operon sgaA
  Sites: ATCTTGCATGCAAAGT at -188 (score 5.2); ATTTTGAATGCAAAAT at -32 (score 5.9)
  sgaA (Reut_B5140): Serine--glyoxylate aminotransferase (EC 2.6.1.45)
Operon Rmet_5631
  Sites: ATTTTGCATTCAAAAT at -163 (score 5.9); ACTTTGCATGCAAGAT at -7 (score 5.2)
  Rmet_5631 (Reut_B5139): Transcriptional regulator associated with tricarboxylic transport, GntR family
